Reaction: 2 H(+) (MNXM1) + dTDP-4-dehydro-2,6-dideoxy-alpha-D-glucose (MNXM5728) = dTDP-4-oxo-2,6-dideoxy-L-mannose (MNXM2520)
Mass and charge balanced.
Compounds:
- H(+) (MNXM1; mnx:PROTON), H, charge 1, SMILES [H+]
- dTDP-4-dehydro-2,6-dideoxy-alpha-D-glucose (MNXM5728; chebi:84537), C16H22N2O14P2, charge -2, SMILES CC1=CN([C@H]2C[C@H](O)[C@@H](COP(=O)([O-])OP(=O)([O-])O[C@@H]3C[C@@H](O)C(=O)[C@@H](C)O3)O2)C(=O)NC1=O
- dTDP-4-oxo-2,6-dideoxy-L-mannose (MNXM2520; chebi:29724), C16H24N2O14P2, charge 0, SMILES CC1=CN([C@H]2C[C@H](O)[C@@H](COP(=O)(O)OP(=O)(O)O[C@@H]3C[C@H](O)C(=O)[C@H](C)O3)O2)C(=O)NC1=O

The same reaction in each source database:
- KEGG: dTDP-4-oxo-2,6-dideoxy-D-glucose <=> dTDP-4-oxo-2,6-dideoxy-L-mannose
- MetaCyc: dTDP-4-dehydro-2,6-dideoxy-alpha-D-threo-hexopyranose => dTDP-4-dehydro-2,6-dideoxy-beta-L-galactose
- ModelSEED: dTDP-4-oxo-2,6-dideoxy-D-glucose = dTDP-4-oxo-2,6-dideoxy-L-mannose
- ModelSEED: dTDP-4-oxo-2,6-dideoxy-alpha-D-glucose = dTDP-4-dehydro-2,6-dideoxy-beta-L-galactose
- ModelSEED: dTDP-4-oxo-2,6-dideoxy-alpha-D-glucose = dTDP-4-oxo-2,6-dideoxy-L-mannose

Names: dTDP-4-oxo-2,6-dideoxy-D-glucose 3,5-epimerase; R08597; RXN-12928.c
EC numbers: 5.1.3; 5.1.3.-
Source identifiers: KEGG R08597, MetaCyc RXN-12928, ModelSEED rxn14112, ModelSEED rxn23253, ModelSEED rxn39915
MetaNetX MNXR112119
